Relations of Homo sapiens APOL6 in Comparative Toxicogenomics Database, through Pathway Commons
Gene-to-gene relations here were derived automatically, often by joining two papers through a shared chemical. They need not mean that one gene acts on the other.

APOL6 has its expression controlled by INS [PMID 28628672]; TGFB1 [PMID 30165855].
APOL6 has its state changed by AQP7 [PMID 11972053, 32406909]; AQP9 [PMID 11972053, 19341753, 32406909]; AS3MT [PMID 28537708, 32406909]; CTSL [PMID 23968587, 32406909]; GSTO1 [PMID 16930657, 32406909]; PNP [PMID 12928150, 19248796, 32406909]; SLCO1B1 [PMID 16479312, 32406909].
APOL6 is affected by 17beta-estradiol [PMID 21185374, 30165855]; 3-isobutyl-1-methyl-7H-xanthine [PMID 28628672]; N(alpha)-methyl-L-tryptophan [PMID 31054353]; S-(1,2-dichlorovinyl)-L-cysteine [PMID 35811015]; aflatoxin B1 [PMID 27153756]; all-trans-retinoic acid [PMID 33167477]; arsenite(3-) [PMID 32406909]; benzo[a]pyrene [PMID 27901495]; bis(2-ethylhexyl) phthalate [PMID 31163220]; bisphenol A [PMID 20678512, 28628672, 29275510]; butanal [PMID 26079696]; cisplatin [PMID 27392435, 27594783]; dexamethasone [PMID 28628672]; disodium selenite [PMID 24383545]; formaldehyde [PMID 23649840]; indometacin [PMID 28628672]; leflunomide [PMID 28988120]; lipopolysaccharide [PMID 35811015]; naphthoquinone [PMID 23811387]; nickel atom [PMID 24768652, 25583101]; nickel sulfate [PMID 22714537]; paracetamol [PMID 21420995]; pentanal [PMID 26079696]; perfluorononanoic acid [PMID 32588087]; perfluorooctanoic acid [PMID 36326898].
APOL6 is affected by propanal [PMID 26079696]; prothioconazole [PMID 35048155]; silicon dioxide [PMID 25895662]; sodium arsenite [PMID 29301061]; valproic acid [PMID 29154799].
APOL6 is in a complex with G3BP1.